# Eumelanin
KEGG compound C17937

Properties
Formula: C16H8N2O4R2

Reactions
Indole-5,6-quinone + Oxygen <=> Eumelanin + H2O (R04886)
5,6-Indolequinone-2-carboxylic acid <=> Eumelanin (R06612)

Pathways
Tyrosine metabolism (map00350)
Metabolic pathways (map01100)

Networks
Dopamine and serotonin metabolism (nt06028)

Comment
Eumelanin is a polymer that consists of repeating units of DHI and DHICA.
R = H or COOH

Cross-references
CAS: 12627-86-0
PubChem: 96024158
